Pathway figure: Therapeutic mechanism of polyphenols for anxiety disorder
Paper: Polyphenols: Natural Food-Grade Biomolecules for the Treatment of Nervous System Diseases from a Multi-Target Perspective. Xinchen Wu, et al. Pharmaceuticals (Basel). 2024 Jun;17(6). PMC11206395, F3
Candidate Homo sapiens genes, from OCR of the figure and alias matching: IL11, BDNF, CAT

Caption: The therapeutic mechanism of polyphenols for anxiety disorder. Anxiety disorder is caused by extrinsic stress, with decreased Nrf2 expression leading to reduced antioxidant capacity and elevated ROS. Meanwhile, elevated CORT causes neuroinflammation and dysfunctional monoamine neurotransmitter secretion in the brain. Grape seed extract inhibits the release of MDA, ROS, IL-1β, and TNF-α, and promotes the secretion of 5-HT and BDNF. Curcumin enhances the activity of antioxidant enzymes to decrease the levels of ROS. Chlorogenic acids activate the Nrf2 signaling pathway to decrease the levels of ROS
